Data on one enzyme class from the literature (BRENDA)

Cotton, J.L.; Tao, J.; Balibar, C.J. Identification and characterization of the Staphylococcus aureus gene cluster coding for staphyloferrin A (2009), Biochemistry, 48, 1025-1035 .
Organisms: Staphylococcus aureus, Staphylococcus aureus RN4220
Natural substrates and products: ATP + N5-[(S)-citryl]-D-ornithine + citrate -> AMP + diphosphate + staphyloferrin A [Staphylococcus aureus, Staphylococcus aureus RN4220]
Cofactors: ATP [Staphylococcus aureus]
Metals and ions: Mg2+ (required) [Staphylococcus aureus]
Subunits: x * 67200, SDS-PAGE [Staphylococcus aureus]
Cloning: expressed in Escherichia coli BL21(DE3) cells [Staphylococcus aureus]
Purification: Talon metal affinity column chromatography [Staphylococcus aureus]

Sheldon, J.; Marolda, C.; Heinrichs, D. TCA cycle activity in Staphylococcus aureus is essential for iron-regulated synthesis of staphyloferrin A, but not staphyloferrin B The benefit of a second citrate synthase (2014), Mol. Microbiol., 92, 824-839 .
Organisms: Staphylococcus aureus
Natural substrates and products: ATP + N5-[(S)-citryl]-D-ornithine + citrate -> AMP + diphosphate + staphyloferrin A
Expression: down-regulated (the enzyme activity is inhibited in Staphylococcus aureus during glycolytic growth)

Enzyme: EC 6.3.2.57: staphyloferrin A synthase.
MetaCyc pathways: staphyloferrin A biosynthesis
Cotton 2009, Names used: sfnaB [Staphylococcus aureus]
Sheldon 2014, Names used: sfaBD